Other function in Streptomyces albus J1074
Subsystem of Salb-GEM, a genome-scale metabolic model of Streptomyces albus J1074. It holds 1 reaction and 1 gene.
The model file names no subsystems; reactions are grouped by the subsystem or pathway that their identifiers have in BiGG, VMH, KEGG or MetaCyc, so a group may be only a fragment of its pathway.

- Choline + Flavin adenine dinucleotide oxidized → Betaine aldehyde + Flavin adenine dinucleotide reduced in the cytoplasm. Choline dehydrogenase (EC 1.1.99.1), encoded by XNR_3882. Included by getModelFromHomology